Reaction: H(+) + sn-glycerol 3-phosphate + 1,2-Diacyl-sn-glycerol = Phosphatidylglycerol + H2O
Mass and charge balanced.
Compounds:
- H(+) (MNXM1; mnx:PROTON), H, charge 1, SMILES [H+]
- sn-glycerol 3-phosphate (MNXM66; chebi:57597), C3H7O6P, charge -2, SMILES O=P([O-])([O-])OC[C@H](O)CO
- 1,2-Diacyl-sn-glycerol (MNXM738572; seedM:cpd19004), C5H6O5*2, charge 0, SMILES [*]C(=O)OCC(CO)OC([*])=O
- Phosphatidylglycerol (MNXM725992; seedM:cpd11652), C8H12O10P*2, charge -1, SMILES [*]C(=O)OC[C@H](COP(=O)([O-])OC[C@@H](O)CO)OC([*])=O
- H2O (WATER; mnx:WATER), H2O, charge 0, SMILES [H]O[H]

The same reaction in each source database:
- ModelSEED: H2O + Phosphatidylglycerol = H+ + Glycerol-3-phosphate + 1,2-Diacyl-sn-glycerol

Names: Phosphatidylglycerol cholinephosphohydrolase

Source identifiers: ModelSEED rxn39318
MetaNetX MNXR182890
